Organism: Homo sapiens

Regulation collected from pathway and interaction resources:
FOXP3 (Forkhead box protein P3) regulates transcription of [this gene product] [HTRIdb; PMID 20554955]

Intercellular roles and location: intracellular

Target: RAB43
Identifier: Q86YS6
Protein name: Ras-related protein Rab-43